A KEGG ortholog group

## Functional classification
  KEGG Orthology (KO) > Not Included in Pathway or Brite > Poorly characterized > Function unknown

Name of this ortholog: uncharacterized protein
KEGG ortholog K09154

## Cross-references
  COG: COG2457
